MNXR148020: aromatic-amino-acid--glyoxylate transaminase

Reaction: glycine + a 2-oxo acid = glyoxylate + an alpha amino acid
Not balanced or not checked.
Compounds:
- glycine (MNXM29; chebi:57305), C2H5NO2, charge 0, SMILES [NH3+]CC(=O)[O-]
- a 2-oxo acid (named as in the source reaction)
- glyoxylate (MNXM69; chebi:36655), C2HO3, charge -1, SMILES O=CC(=O)[O-]
- an alpha amino acid (MNXM735841; metacycM:Alpha-Amino-Acids), C2H4NO2*, charge 0, SMILES [*]C([NH3+])C(=O)[O-]
EC numbers: 2.6.1.60 (aromatic-amino-acid--glyoxylate transaminase)

The same reaction in each source database:
- MetaCyc 2.6.1.60-RXN: glyoxylate + an aromatic amino acid <=> glycine + an aromatic 2-oxo-acid
